Organism: Homo sapiens
Source: CORUM
Cell line: HEK cells
Purification: coimmunoprecipitation; mass spectrometry studies of complexes
Reference: PMID 28428430

Subunits (3):
- PLOD3 (procollagen-lysine,2-oxoglutarate 5-dioxygenase 3): Multifunctional procollagen lysine hydroxylase and glycosyltransferase LH3
- ADIPOQ (adiponectin, C1Q and collagen domain containing): Adiponectin
- COLGALT1 (collagen beta(1-O)galactosyltransferase 1): Procollagen galactosyltransferase 1

Complex: ADIPOQ-GLT25D1-PLOD3 complex
Functions: regulation of lipid transport
